cGAS-STING signaling in the cytosol (Human)
Organism: Homo sapiens
Type: Gene Ontology causal activity model

Activities:
1. protein serine/threonine kinase activity, enabled by TBK1 [PMID 25636800]
   input: STING1 [PMID 25636800]
   occurs in: cytosol [PMID 21813773]
   part of: activation of innate immune response [PMID 25636800]
   directly positively regulates (+) step 2 (STING1 signaling adaptor activity) [PMID 25636800]

2. signaling adaptor activity, enabled by STING1 [PMID 25636800]
   input: IRF3 [PMID 25636800]; TBK1 [PMID 25636800]
   occurs in: endoplasmic reticulum-Golgi intermediate compartment membrane [PMID 32690950]
   part of: cGAS/STING signaling pathway [PMID 25636800]
   small-molecule activator (+): 2'-3'-cGAMP(2-)
   directly positively regulates (+) step 3 (TBK1 protein serine/threonine kinase activity) [PMID 25636800]

3. protein serine/threonine kinase activity, enabled by TBK1 [PMID 25636800]
   input: IRF3 [PMID 25636800]
   occurs in: cytosol [PMID 21813773]
   part of: positive regulation of type I interferon production [PMID 25636800]

4. double-stranded DNA binding, enabled by CGAS [PMID 32911482, PMID 32912999]
   occurs in: cytosol [PMID 31544964]
   part of: cGAS/STING signaling pathway [PMID 32911482, PMID 32912999]
   directly positively regulates (+) step 5 (CGAS molecular condensate scaffold activity) [PMID 32911482, PMID 32912999]

5. molecular condensate scaffold activity, enabled by CGAS [PMID 32911482, PMID 32912999]
   occurs in: cytosol [PMID 31544964]
   part of: cGAS/STING signaling pathway [PMID 32911482, PMID 32912999]
   directly positively regulates (+) step 6 (CGAS 2',3'-cyclic GMP-AMP synthase activity) [PMID 30842659, PMID 30842662]

6. 2',3'-cyclic GMP-AMP synthase activity, enabled by CGAS [PMID 32911482, PMID 32912999]
   occurs in: cytosol [PMID 31544964]
   output: 2'-3'-cGAMP(2-) [PMID 32911482]
   part of: cGAS/STING signaling pathway [PMID 32911482, PMID 32912999]

Gene products: CGAS, IRF3, STING1, TBK1